Curated chemical-gene interactions, Comparative Toxicogenomics Database
Organism: Mus musculus

The compound results in decreased activity of protein:
- Scn8a (PMID 22972919)

Compound: APETx2 protein, Anthopleura elegantissima (MeSH C501880)
